# SIX4 (SIX homeobox 4)

Organism: Homo sapiens
Source: CollecTRI
Content: signed transcription factor to target gene interactions collected from curated and text-mined resources

Activated targets (3):
- MYF6 (myogenic factor 6): GEREDB; PMID 15788460
- MYOD1 (myogenic differentiation 1): GEREDB; PMID 15788460
- UBA52 (ubiquitin A-52 residue ribosomal protein fusion product 1): SIGNOR; PMID 9826681

Repressed targets (1):
- SCX (scleraxis bHLH transcription factor): GEREDB; PMID 15788460

Targets with no sign in the literature, counted as activated by default (4):
- ATP1A1 (ATPase Na+/K+ transporting subunit alpha 1): ExTRI; PMID 10756185
- GDNF (glial cell derived neurotrophic factor): GEREDB; PMID 17300925
- HMGCR (3-hydroxy-3-methylglutaryl-CoA reductase): ExTRI; PMID 17517128
- PAX3 (paired box 3): GEREDB; PMID 15788460
